D-Sedoheptulose 7-phosphate + D-Glyceraldehyde 3-phosphate = D-Erythrose 4-phosphate + D-Fructose 6-phosphate ( Pentose phosphate cycle )
Source: INOH, through Pathway Commons. Organism: Homo sapiens.
Genes (1): TALDO1
Small molecules (4): D-Fructose 6-phosphate; D-erythrose 4-phosphate; D-glyceraldehyde 3-phosphate; sedoheptulose 7-phosphate
These relations were computed from reaction records, so a cited paper may support only one of the underlying steps. Where INOH names a whole class, such as kinases, every member is listed, tested or not.

Network:
- Each of D-Fructose 6-phosphate, D-glyceraldehyde 3-phosphate, D-erythrose 4-phosphate is consumed under control of TALDO1.
- sedoheptulose 7-phosphate is consumed under control of TALDO1 [PMID 8300619, 10869557, 11283793, 15877206, 18331807, 18987987 and 2 more].
- Each of D-Fructose 6-phosphate, D-erythrose 4-phosphate is used to produce D-glyceraldehyde 3-phosphate, sedoheptulose 7-phosphate.
- Each of sedoheptulose 7-phosphate, D-glyceraldehyde 3-phosphate is used to produce D-Fructose 6-phosphate, D-erythrose 4-phosphate.
- TALDO1 controls production of D-Fructose 6-phosphate, D-erythrose 4-phosphate, D-glyceraldehyde 3-phosphate, sedoheptulose 7-phosphate.
- D-Fructose 6-phosphate reacts with D-erythrose 4-phosphate.
- sedoheptulose 7-phosphate reacts with D-glyceraldehyde 3-phosphate.